G1/S transition

Organism: Oryza sativa
Source: Plant Reactome R-OSA-9640887

The active CycD:CDKA complex phosphorylates the downstream Rb protein in Rb:E2F:DP complex, resulting in activation of E2F:DP complex. Activated E2F:DP complex promotes the transcription of genes required in S-phase. Assembly and activation of pre-replication complex takes place in G1/S transition phase.
References, PMID: 15939553, 16215849, 12060226, 17556508, 18755073, 10996242, 28304073, 10802540, 11495789, 11851910, 16428324, 11470540, 15978034, 16126853, 17643126

Parent pathway: Mitosis
Contains the pathways:
- G1/S-specific transcription
- Assembly of pre-replication complex (followed by: Activation of pre-replication complex)
- Activation of pre-replication complex

Steps, following the curated links (steps without a link are placed after those that make their inputs):

(1) Activation of E2F:DP complex
DP:E2F:RBR → DP:E2F + Phospho-RBR
Takes place in: nucleoplasm
Catalyst: Phospho-CDKA:CycD, cyclin-dependent protein serine/threonine kinase activity (EC 2.7.11.22)
Rb remains unphosphorylated in G1 phase, forming a stable complex with E2F:DP heterodimers, and thus actively represses the transcription of E2F-responsive genes. In late G1 or at the G1/S transition phase, Rb becomes phosphorylated by CycD:CDKA, resulting in the release of free and transcriptionally active E2F:DP heterodimers. E2F:DP then actively promotes transcription of genes whose products are required for DNA synthesis in S-phase (den Boer and Murray, 2000; Shen, 2001).
Where:
  DP:E2F:RBR = complex of DP, E2F, RBR
  DP = any of DP transcription factor (Os01g0678700), DP transcription factor (LOC4331648), DP transcription factor (LOC4348723)
  E2F = any of E2F1 (Os02g0537500), E2F2 (Os12g0158800), E2F3 (Os04g0112200), E2F4 (Os04g0416100)
  RBR = any of RBR1, RBR2
  DP:E2F = complex of DP, E2F
  Phospho-RBR = any of Phospho-RBR1, Phospho-RBR2
  Phospho-RBR1: with phosphorylated residue
  Phospho-RBR2: with phosphorylated residue
  Phospho-CDKA:CycD = complex of CycD, Phospho-CDKA
  CycD = any of CycD2-1, CycD3-2, CycD4-1, CycD4-2
  Phospho-CDKA = any of Phospho-CDKA-1, Phospho-CDKA-2
  Phospho-CDKA-1: with phosphorylated residue
  Phospho-CDKA-2: with phosphorylated residue
References, PMID: 10802540, 11495789
Next: G1/S-specific transcription

(2) Binding of E2F to CDC6 gene promoter
DP:E2F + CDC6 gene → DP:E2F:CDC6 gene
Takes place in: nucleoplasm
Where:
  DP:E2F:CDC6 gene = complex of DP:E2F, CDC6 gene
References, PMID: 16126853

(3) Stimulation of CDC6 gene expression by E2F
CDC6 gene → CDC6
Takes place in: nucleoplasm
Activated by: DP:E2F:CDC6 gene
References, PMID: 16126853

(4) Binding of E2F to RBR1 gene promoter
DP:E2F + RBR1 gene (LOC4346176) → DP:E2F:RBR1 gene
Takes place in: nucleoplasm
Where:
  DP:E2F:RBR1 gene = complex of DP:E2F, RBR1 gene (LOC4346176)
References, PMID: 16126853

(5) Stimulation of RBR1 gene expression by E2F
RBR1 gene (LOC4346176) → RBR1
Takes place in: nucleoplasm
Activated by: DP:E2F:RBR1 gene
References, PMID: 16126853

(6) Binding of E2F to RBR2 gene promoter
DP:E2F + RBR2 gene (LOC4350648) → DP:E2F:RBR2 gene
Takes place in: nucleoplasm
Where:
  DP:E2F:RBR2 gene = complex of DP:E2F, RBR2 gene (LOC4350648)
References, PMID: 16126853

(7) Stimulation of RBR2 gene expression by E2F
RBR2 gene (LOC4350648) → RBR2
Takes place in: nucleoplasm
Activated by: DP:E2F:RBR2 gene
References, PMID: 16126853

(8) Binding of E2F to CDT1 gene promoter
DP:E2F + CDT1 gene (LOC4335111) → DP:E2F:CDT1 gene
Takes place in: nucleoplasm
Where:
  DP:E2F:CDT1 gene = complex of DP:E2F, CDT1 gene (LOC4335111)
References, PMID: 16126853

(9) Stimulation of CDT1 gene expression by E2F
CDT1 gene (LOC4335111) → CDT1 (Os04g0185100)
Takes place in: nucleoplasm
Activated by: DP:E2F:CDT1 gene
References, PMID: 16126853

(10) Binding of E2F to CDC45 gene promoter
DP:E2F + CDC45 gene (LOC4349656) → DP:E2F:CDC45 gene
Takes place in: nucleoplasm
Where:
  DP:E2F:CDC45 gene = complex of DP:E2F, CDC45 gene (LOC4349656)
References, PMID: 16126853

(11) Binding of E2F to CDC45 gene promoter
DP:E2F + CDC45 gene (LOC4351377) → DP:E2F:CDC45 gene
Takes place in: nucleoplasm
References, PMID: 16126853

(12) Stimulation of CDC45 gene expression by E2F
CDC45 gene (LOC4349656) → CDC45 (Os11g0128400)
Takes place in: nucleoplasm
Activated by: DP:E2F:CDC45 gene
References, PMID: 16126853

(13) Stimulation of CDC45 gene expression by E2F
CDC45 gene (LOC4351377) → CDC45 (Os12g0124700)
Takes place in: nucleoplasm
Activated by: DP:E2F:CDC45 gene
References, PMID: 16126853

(14) Transcription of PCNA
PCNA gene (LOC4331062) → PCNA mRNA
Takes place in: nucleoplasm
Activated by: DP:E2F
E2Fs play an important role in the regulation of genes that are induced at G1/S transition. In the PCNA gene promoter, the E2F sites greatly contribute to the upregulation of its transcription in meristematic tissues (Kosugi and Ohashi, 2002).
References, PMID: 12060226

Genes (sub-pathways included) (102): CDC6, CDKA-1, CDKA-2, CYCD2-1, CYCD3-2, CYCD4-1, CYCD4-2, E2Fe, Helicase, LOC4325052, LOC4330068, LOC4330674, LOC4331059, LOC4331062, LOC4331236, LOC4331489, LOC4331648, LOC4333679, LOC4334389, LOC4334546, LOC4335111, LOC4337776, LOC4339981, LOC4340258, LOC4340638, LOC4342990, LOC4344230, LOC4346176, LOC4347791, LOC4348723, LOC4348965, LOC4349656, LOC4349968, LOC4350648, LOC4351098, LOC4351377, LOC4351872, LOC9267485, LOC9269718, LOC9272109, LOC9272231, MCM2, MCM3, MCM4, MCM5, MCM7, ORC1, ORC2, ORC3, ORC4, ORC5, ORC6, Os01g0678700, Os01g0868300, Os02T0739700, Os02g0511900, Os02g0511901, Os02g0537500, Os03T0812000, Os03g0304400, Os04g0112200, Os04g0185100, Os04g0416100, Os05T0219800, Os05g0160800, Os05g0235800, Os05g0358200, Os07T0406800, Os07T0669000, Os07g0406800, Os08g0466050, Os09g0539400, Os10T0489200, Os10g0489900, Os11T0180600, Os11T0672700, Os11g0128400, Os11g0191300, Os12g0124700, Os12g0158800, Os12g0242900, PCNA, POLA1, POLA2, POLA4, POLD1, POLD2, RBR1, RBR2, RFC5, RNR, RNRL2, RNRS2, RPA1B, RPA1C, RPA2, RPA2A, RPA2C, RPA3, SLD5, TOP3A, dUTPase